# S-adenosyl-L-methionine:TRIBOA-glucoside 7-O-methyltransferase
KEGG reaction R08973

Equation:
S-Adenosyl-L-methionine + TRIBOA-glucoside <=> S-Adenosyl-L-homocysteine + DIMBOA-glucoside

Compounds:
- S-Adenosyl-L-methionine (C00019, C15H22N6O5S)
- S-Adenosyl-L-homocysteine (C00021, C14H20N6O5S)
- DIMBOA-glucoside (C04831, C15H19NO10)
- TRIBOA-glucoside (C18062, C14H17NO10)

Substrate-product pairs:
- S-Adenosyl-L-methionine / S-Adenosyl-L-homocysteine (RC00003)
- DIMBOA-glucoside / TRIBOA-glucoside (RC00392)

Pathways:
- Benzoxazinoid biosynthesis (map00402)
- Biosynthesis of various plant secondary metabolites (map00999)
- Metabolic pathways (map01100)
- Biosynthesis of secondary metabolites (map01110)

Modules:
- Benzoxazinoid biosynthesis, indoleglycerol phosphate => DIMBOA-glucoside (M00952)

Enzymes:
- 2,4,7-trihydroxy-1,4-benzoxazin-3-one-glucoside 7-O-methyltransferase (EC 2.1.1.241)

Orthologs:
- 2,4,7-trihydroxy-1,4-benzoxazin-3-one-glucoside 7-O-methyltransferase (BX7, K13230)

Comment:
- O-methyltransferase BX7

Cross-references:
- RHEA: 32102
